(R)-salsolinol(in) = (R)-salsolinol(out)
Rhea reaction RHEA:74791

Left side:
- (R)-salsolinol [(R)-salsolinol(1+)] (inside): CHEBI:194082; formula C10H14NO2, charge 1; SMILES C[C@H]1[NH2+]CCc2cc(O)c(O)cc21
Right side:
- (R)-salsolinol [(R)-salsolinol(1+)] (outside): CHEBI:194082; formula C10H14NO2, charge 1; SMILES C[C@H]1[NH2+]CCc2cc(O)c(O)cc21
Reaction SMILES (left to right): C[C@H]1[NH2+]CCC2=C1C=C(O)C(O)=C2>>C[C@H]1[NH2+]CCC2=C1C=C(O)C(O)=C2
Status: approved, transport across a membrane, chemically balanced.

Enzymes curated in Swiss-Prot (15 proteins, 7 organisms):
- Homo sapiens (Human): SLC22A2, Solute carrier family 22 member 2 (O15244; experimental; PMID:17460754); SLC22A1, Solute carrier family 22 member 1 (O15245; experimental; PMID:17460754); SLC22A3, Solute carrier family 22 member 3 (O75751; experimental; PMID:17460754)
- Bos taurus (Bovine): SLC22A1, Solute carrier family 22 member 1 (A7MBE0; by similarity)
- Mus musculus (Mouse): Slc22a1, Solute carrier family 22 member 1 (O08966; by similarity); Slc22a2, Solute carrier family 22 member 2 (O70577; by similarity); Slc22a3, Solute carrier family 22 member 3 (Q9WTW5; by similarity)
- Oryctolagus cuniculus (Rabbit): SLC22A1, Solute carrier family 22 member 1 (O77504; by similarity); SLC22A2, Solute carrier family 22 member 2 (Q8MJI6; by similarity)
- Pongo abelii (Sumatran orangutan) (Pongo pygmaeus abelii): SLC22A2, Solute carrier family 22 member 2 (Q5R5H7; by similarity)
- Rattus norvegicus (Rat): Slc22a3, Solute carrier family 22 member 3 (O88446; by similarity); Slc22a1, Solute carrier family 22 member 1 (Q63089; by similarity); Slc22a2, Solute carrier family 22 member 2 (Q9R0W2; by similarity)
- Sus scrofa (Pig): SLC22A2, Solute carrier family 22 member 2 (O02713; by similarity); SLC22A1, Solute carrier family 22 member 1 (Q863T6; by similarity)

Literature: PMID:17460754
